The Shaker-like Peptide Inhibitor, Kappa-actitoxin-Ate1a (Ate1a) Family (TC 8.B.31)

Transporter Classification Database family. Class 8: Accessory Factors Involved in Transport; subclass 8.B: Ribosomally synthesized protein/peptide toxins/agonists that target channels and carriers.

The Shaker-like Peptide Inhibitor, Kappa-actitoxin-Ate1a (Ate1a) Family Ate1a is a selective voltage-gated potassium channel inhibitor that is used for prey capture (Madio et al. 2018). It inhibits several potassium channels, but not all (Kv1.1/KCNA1 (IC50=353 nM), Kv1.2/KCNA2 (IC50=146 nM), Kv1.3/KCNA3 (IC50=3051 nM), Kv1.6/KCNA6 (IC50=191 nM), and Shaker IR (23% inhibition at 3 µM)) (Madio et al. 2018). In vivo, injection of this toxin into amphipods results in impaired swimming followed by contractile paralysis (Madio et al. 2018). They reported the discovery, three-dimensional structure, activity, tissue localization, and putative function of this sea anemone peptide toxin that constitutes a sixth type of voltage-gated potassium channel (KV) toxin from sea anemones. Ate1a adopts a novel three-dimensional structure that has been named the Proline-Hinged Asymmetric β-hairpin (PHAB) fold. Mass spectrometry imaging and bioassays suggested that Ate1a serves a primarily predatory function by immobilising prey. This is achieved through inhibition of Shaker-type KV channels. Ate1a is encoded as a multi-domain precursor protein that yields multiple identical mature peptides, which likely evolved by multiple domain duplication events in an actinioidean ancestor. Despite this ancient evolutionary history, the PHAB-encoding gene family exhibits remarkable sequence conservation in the mature peptide domains. Madio et al. 2018 demonstrated that this conservation is likely due to intra-gene concerted evolution. The concerted evolution of toxin domains may provide a way to circumvent the effects of the costly evolutionary arms race considered to drive toxin gene evolution by ensuring efficient secretion of ecologically important predatory toxins.